Curated model of A. baumannii ATCC 19606 (BioModels MODEL2406250008): Glycerolipid metabolism; rn01100 Metabolic pathways
Organism: Acinetobacter baumannii ATCC 19606 = CIP 70.34 = JCM 6841
1 reaction and 1 gene.

1. ATP:glycerol 3-phosphotransferase, EC 2.7.1.30
   Glycerol + ATP => sn-Glycerol 3-phosphate + ADP  (cytoplasm)
   Genes: PROKKA_01929